Pathway: IMP biosynthesis via de novo pathway
Organism: Ehrlichia sennetsu (strain ATCC VR-367 / Miyayama) (Neorickettsia sennetsu)

Class: Purine metabolism

Sub-pathway: 5-amino-1-(5-phospho-D-ribosyl)imidazole-4-carboxamide from 5-amino-1-(5-phospho-D-ribosyl)imidazole-4-carboxylate
Step 1 of 2: Phosphoribosylaminoimidazole-succinocarboxamide synthase, gene purC (NSE_0852), UniProt Q2GCS7, EC 6.3.2.6
  5-amino-1-(5-phospho-D-ribosyl)imidazole-4-carboxylate + L-aspartate + ATP = (2S)-2-[5-amino-1-(5-phospho-beta-D-ribosyl)imidazole-4-carboxamido]succinate + ADP + phosphate + 2 H(+) [RHEA:22628]
  Evidence for the pathway: by sequence model
